MNXR110249: reaction in the MetaNetX namespace

Reaction: 3-hydroxy-2-methyl-4-pyrone (MNXM101831) + dTDP (MNXM152) + H(+) (MNXM1) = dTDP-3,4-didehydro-2,6-dideoxy-alpha-D-glucose (MNXM6260)
Mass and charge balanced.
Compounds:
- 3-hydroxy-2-methyl-4-pyrone (MNXM101831; chebi:69438), C6H6O3, charge 0, SMILES CC1=C(O)C(=O)C=CO1
- dTDP (MNXM152; chebi:58369), C10H13N2O11P2, charge -3, SMILES CC1=CN([C@H]2C[C@H](O)[C@@H](COP(=O)([O-])OP(=O)([O-])[O-])O2)C(=O)NC1=O
- H(+) (MNXM1; mnx:PROTON), H, charge 1, SMILES [H+]
- dTDP-3,4-didehydro-2,6-dideoxy-alpha-D-glucose (MNXM6260; chebi:84540), C16H20N2O14P2, charge -2, SMILES CC1=CN([C@H]2C[C@H](O)[C@@H](COP(=O)([O-])OP(=O)([O-])O[C@@H]3CC(=O)C(=O)[C@@H](C)O3)O2)C(=O)NC1=O

The same reaction in each source database:
- KEGG R06443: dTDP-3,4-dioxo-2,6-dideoxy-D-glucose <=> Maltol + dTDP
- MetaCyc RXN-15234: dTDP-3,4-didehydro-2,6-dideoxy-alpha-D-glucose => maltol + dTDP + H+
- ModelSEED rxn41013: dTDP-3,4-dioxo-2,6-dideoxy-D-glucose = dTDP + Maltol
